slrR regulon
Bacillus subtilis 168, SubtiWiki

transcriptional regulator (Xre family), SlrA antagonist

Regulator gene: transcriptional regulator of autolysin genes (biofilm formation)
Function: regulation of initiation of biofilm formation and of autolysis
Locus: BSU_34380

Repressed targets (4):
Operon lytA-lytB-lytC
  - lytA (BSU_35640), secretion of major autolysin LytC
  - lytB (BSU_35630), modifier protein of major autolysin LytC
  - lytC (BSU_35620), N-acetylmuramoyl-L-alanine amidase
- lytF (BSU_09370), gamma-D-glutamate-meso-diaminopimelate muropeptidase (minor autolysin)
